# ATP:5-fluorouridine 5'-phosphotransferase
KEGG reaction R08232

## Equation
5-Fluorouridine + ATP <=> 5-Fluorouridine monophosphate + ADP

## Compounds
* ATP (C00002, C10H16N5O13P3)
* ADP (C00008, C10H15N5O10P2)
* 5-Fluorouridine (C16633, C9H11FN2O6)
* 5-Fluorouridine monophosphate (C16634, C9H12FN2O9P)

## Substrate-product pairs
* ATP / ADP (RC00002)
* 5-Fluorouridine / 5-Fluorouridine monophosphate (RC00017)

## Pathways
* Drug metabolism - other enzymes (map00983)

## Enzymes
* uridine/cytidine kinase (EC 2.7.1.48)

## Orthologs
* uridine kinase (udk, UCK, K00876): human UCKL1, UCK2, UCK1; budding yeast DAS2, URK1; Arabidopsis AT1G26190, UKL3, AT1G73980, UKL2, UKL5, UKL4, UK/UPRT1; E. coli udk
